COTL1: innate immunity interactions
Curated in InnateDB. Organism: Homo sapiens.

ALOX5 physically interacts with COTL1 (physical interaction). two hybrid, PMID 10051563; pull down, PMID 16924104; two hybrid, PMID 11297527; pull down, PMID 11297527
IL7R interacts with COTL1 (physical association). anti bait coimmunoprecipitation, CD4-positive helper T cell, PMID 20167604